SEED subsystem: Chorismate Synthesis

variant code = 1 functional variant, common biochemistry
variant code = 2 functional variant, alternative biochemistry
variant code = 0 work in progress
variant code = -1 no functional variant found

Alternative biochemistry published in:
Robert H. White. L-Aspartate Semialdehyde and a 6-Deoxy-5-ketohexose 1-Phosphate are the Precursors to the Aromatic Amino Acids in Methanocaldococcus jannaschii. Biochemistry 2004, 43, 7618-7627

Porat I, Sieprawska-Lupa M, Teng Q, Bohanon FJ, White RH, Whitman WB. Biochemical and genetic characterization of an early step in a novel pathway for the biosynthesis of aromatic amino acids and p-aminobenzoic acid in the archaeon Methanococcus maripaludis.
Mol Microbiol. 2006 Nov;62(4):1117-31. Epub 2006 Sep 29.

-------------------------------------------------------------------------------
272557.1 Aeropyrum pernix K1 does not seem to have a PDH
273063.1 Sulfolobus tokadaii lost peg 323 with PDH needs 'recreation'
2208.1 Methanosarcina barkeri CM gene not called located between 1823 and 1824
272844.1 Pyrococcus abyssi GE5 has a deletion between peg 477 and peg 478 of CM, aminotransferase and PDG genes compared to Pyrococcus furiosus DSM 3638 and others. No other instances of those genes found in genome.
1308.2 Streptococcus thermophilus ACTT BAA-491 has a diverging duplication of the cluster need to check what each of them does
68909.1 Deinococcus geothermalis DSM11300 SK ORF not called

Check fig|205921.3.peg.1687

Streptomyces have 3 CM

fig|227882.1.peg.6212 MTNSNTRTGTGDVDPAVRAELARLRDSIDNIDAA----VVHMLAERFKCT
fig|227882.1.peg.5022 MAEVLDRTGARTVEAAD--VISGARERIDSLDDR----IIGLVQERMAVS
fig|227882.1.peg.6522 MAVRAVRGAVQLERDAADHMDEQVSELLTAILERNGLTADDLISIWFTAT
*: * .. * : : : :: : :

fig|227882.1.peg.6212 QQVGHLKAVHQLPPADPAREASQIARLRRLAENAKLDPAFAEKLLGFIIA
fig|227882.1.peg.5022 AVIQEARIASGGRRVNLSREMEVLGHFRDALG----KPG---TSLAMTLL
fig|227882.1.peg.6522 PDLHSDFPAAAARKLGIVDVPLICAQELDIKG----AMPRVVRVLAHIES
: . . .: *.

fig|227882.1.peg.6212 EVIRHHERIADNTANGSVSAPPATEDDTTGPAE
fig|227882.1.peg.5022 ELCR-----------GRI---------------
fig|227882.1.peg.6522 DKPRAEIAHVYLGAAGALRKDIAQ---------
: * * :
DAHPS - "The biosynthetic reaction is a condensation of P-enolpyruvate and D-erythrose-4-P to form orthophosphate and 3-deoxy-D-arabino-heptulosonate 7-phosphate. The latter designation has been used in accordance with both the Carbohydrate Committee rules and Chemical Abstracts usage since 1960. However, the Enzyme Commission has adopted a different systemic name (7-phospho-2-oxo-3-deoxy-D-arabino-heptonate D-erythrose-4-phosphate-lyase (pyruvate phosphorylating), EC 4.1.2.15) and recommemded the use of the trivial name, phospho-2-keto-3-deoxyheptonate aldolase. In spite of the fact that the reaction catalyzed by 3-deoxy-D-arabino-heptulosonate 7-phosphate synthase is irreversible, the E.C. name is based upon the reverse reaction. It is also clear that the reaction is not an aldol condensation. The E.C. name is further inappropriate because of the implication that pyruvate would be phosphorylated, even though pyruvate is not a participant in the reaction."




ScenarioInput CompoundsOutput CompoundsPaint on MapStatus in 240292.3



Phenylalanine, tyrosine and tryptophan biosynthesis (link to KEGG)

Literature:
L-Aspartate semialdehyde and a 6-deoxy-5-ketohexose 1-phosphate are the precursors to the aromatic amino acids in Methanocaldococcus jannaschii. White RH Biochemistry 2004 Jun 15, PMID 15182204
Novel benzene ring biosynthesis from C(3) and C(4) primary metabolites by two enzymes. Suzuki H The Journal of biological chemistry 2006 Dec 1, PMID 17003031
Biochemical and genetic characterization of an early step in a novel pathway for the biosynthesis of aromatic amino acids and p-aminobenzoic acid in the archaeon Methanococcus maripaludis. Porat I Molecular microbiology 2006 Nov, PMID 17010158